Threonyl-tRNA synthetase (thrS, PA2744); also called Threonine--tRNA ligase, ThrRS

Organism: Pseudomonas aeruginosa PAO1
Location: Cytoplasm
General function: Involved in nucleotide binding
Specific function: ThrS is also a translational repressor protein, it controls the translation of its own gene by binding to its mRNA

Reactions:
Adenosine triphosphate + L-Threonine + tRNA(Thr) <=> Adenosine monophosphate + Pyrophosphate + L-Threonyl-tRNA(Thr)
a tRNAthr + L-threonine + ATP + H+ => an L-threonyl-[tRNAthr] + AMP + diphosphate

Metabolites:
Adenosine monophosphate; Adenosine triphosphate; L-Threonine; Pyrophosphate

Gene Ontology:
Component: cell part; cytoplasm; intracellular part
Function: adenyl nucleotide binding; adenyl ribonucleotide binding; aminoacyl-tRNA ligase activity; ATP binding; binding; catalytic activity; ligase activity; ligase activity, forming aminoacyl-tRNA and related compounds; ligase activity, forming carbon-oxygen bonds; nucleoside binding; nucleotide binding; purine nucleoside binding; threonine-tRNA ligase activity
Process: biosynthetic process; cellular macromolecule biosynthetic process; cellular macromolecule metabolic process; macromolecule biosynthetic process; macromolecule metabolic process; metabolic process; ncRNA metabolic process; RNA metabolic process; threonyl-tRNA aminoacylation; translation; tRNA aminoacylation; tRNA aminoacylation for protein translation; tRNA metabolic process